MNXR142951: EX dma LPAREN e RPAREN

Reaction: dimethylamine (MNXM796) [side 1] = dimethylamine (MNXM796) [side 2]
Mass and charge balanced. Transport between compartments.
Compounds:
- dimethylamine (MNXM796; chebi:58040), C2H8N, charge 1, SMILES C[NH2+]C

The same reaction in each source database:
- BiGG EX_dma_e (EX dma LPAREN e RPAREN): Dimethylamine [model boundary] = Dimethylamine [extracellular]
- ModelSEED rxn33011 (TR_met171_c_p): (CH3)2NH [inside] = (CH3)2NH [outside]
- VMH DMAtex: Dimethylamine [extracellular] => Dimethylamine [periplasm]
